Synthetic Methods for the Preparation of Conformationally Restricted Analogues of Nicotine
Synthetic Methods for the Preparation of Conformationally Restricted Analogues of Nicotine. Biswajit Panda, et al. Molecules. 2021 Dec;26(24):7544. PMC8706964, SF16

Synthesis of conformationally restricted nicotine analogue 16 developed in 2003 by Janda et al. []. The catalytic species involved in the synthetic pathway are indicated in blue.
